hsa-miR-8067
Homo sapiens, miRTarBase

Content: experimentally tested microRNA to target interactions; genes are those of the organism named

Weak evidence from HITS-CLIP, PMID 19536157 (2):
PPP1R3E, RPL24

Weak evidence from HITS-CLIP, PMID 21572407 (1):
PPP1R3D

Weak evidence from HITS-CLIP, PMID 22927820 (1):
- MED24 (mediator complex subunit 24)

Weak evidence from HITS-CLIP, PMID 23313552 (5):
ATP11A, CCDC90B, RABGEF1, RAP2B, ZNF800

Weak evidence from HITS-CLIP, PMID 23824327 (9):
BBS9, FOXN3, KANSL1, LANCL3, RRM2, SEC63, SEH1L, SMIM18, YPEL1

Weak evidence from HITS-CLIP, PMID 27418678 (2):
- NFATC3 (nuclear factor of activated T cells 3)
- CLN8 (CLN8 transmembrane ER and ERGIC protein)

Weak evidence from HITS-CLIP, PMID 28735896 (1):
ZBTB34

Weak evidence from PAR-CLIP, HITS-CLIP, PMID 21572407 (2):
ASS1, MRPS30

Weak evidence from PAR-CLIP, PMID 20371350 (5):
TAF7, NUP50, TOB2, TEF, EIF2S3

Weak evidence from PAR-CLIP, PMID 21572407 (11):
ABHD5, CCNG1, H2BC5, HIC2, IPMK, KPNA1, LUZP1, NT5DC3, SCO1, TMEM97, ZNF136

Weak evidence from PAR-CLIP, PMID 22012620 (9):
- CCDC169 (coiled-coil domain containing 169)
- NUP35 (nucleoporin 35)
- SOD2 (superoxide dismutase 2)
- FSIP2 (fibrous sheath interacting protein 2)
- TRUB1 (TruB pseudouridine synthase family member 1)
- HEPHL1 (hephaestin like 1)
- CD59 (CD59 molecule (CD59 blood group))
- ZKSCAN8 (zinc finger with KRAB and SCAN domains 8)
- MDM2 (MDM2 proto-oncogene)

Weak evidence from PAR-CLIP, PMID 22100165 (6):
- HPS4 (HPS4 biogenesis of lysosomal organelles complex 3 subunit 2)
- KLHL20 (kelch like family member 20)
- LHFPL3 (LHFPL tetraspan subfamily member 3)
- NDUFV3 (NADH:ubiquinone oxidoreductase subunit V3)
- SAMD9L (sterile alpha motif domain containing 9 like)
- TRPV2 (transient receptor potential cation channel subfamily V member 2)

Weak evidence from PAR-CLIP, PMID 22291592 (1):
- EBAG9 (estrogen receptor binding site associated antigen 9)

Weak evidence from PAR-CLIP, PMID 23446348 (9):
BCL2L11, CNOT6L, FHL2, GTF2A1, KLHL15, MTRNR2L6, PLA2G2C, PSAT1, RPRD2

Weak evidence from PAR-CLIP, PMID 23592263 (3):
ANKRD11, ZNF134, ZNFX1

Weak evidence from PAR-CLIP, PMID 24398324 (4):
MTRNR2L10, DDX3X, MTRNR2L8, TMBIM6

Weak evidence from PAR-CLIP, PMID 26701625 (3):
MCL1 PEAK1 SH3RF2

Weak evidence from PAR-CLIP, PMID 27292025 (2):
AMD1, RPL13A
